# System A-like transporters
Class: transporter

Members:
1. sodium-coupled neutral amino acid transporter 1: SLC38A1 (solute carrier family 38 member 1)
2. sodium-coupled neutral amino acid transporter 2: SLC38A2 (solute carrier family 38 member 2)
3. sodium-coupled neutral amino acid transporter 4: SLC38A4 (solute carrier family 38 member 4)